Organism: Vibrio shilonii AK1
Source: RegPrecise 3
Regulator type: Transcription factor
Regulation mode: repressor
Size: 20 genes in 15 operons
Method: comparative genomics reconstruction; positions are relative to the first gene's start codon

Regulated operons:
- folD. Site: ATGCAAACGTTTGCGT at -89 (score 5.8). Genes: folD (VSAK1_08676): Methylenetetrahydrofolate dehydrogenase (NADP+) (EC 1.5.1.5) / Methenyltetrahydrofolate cyclohydrolase (EC 3.5.4.9).
- purH-purH-VSAK1_13473. Site: TGCCAAACGATTGCGC at -217 (score 4.2). Genes: purH (VSAK1_13483): bifunctionalphosphoribosylaminoimidazolecarboxamide formyltransferase/IMP cyclohydrolase; purH (VSAK1_13478): bifunctionalphosphoribosylaminoimidazolecarboxamide formyltransferase/IMP cyclohydrolase; VSAK1_13473: phosphoribosylamine--glycine ligase.
- fhs. Site: ACGCAAACGTTTTCCT at -46 (score 5.7). Genes: fhs (VSAK1_15352): Formate--tetrahydrofolate ligase (EC 6.3.4.3).
- guaA. Site: ACGTAAACGTTTGCTT at -91 (score 5.9). Genes: guaA (VSAK1_12010): GMP synthase (EC 6.3.5.2).
- purC. Site: GCGCAAACGTTTGCTA at -126 (score 5.5). Genes: purC (VSAK1_06165): Phosphoribosylaminoimidazole-succinocarboxamide synthase (EC 6.3.2.6).
- purE-purK. Site: ACGCAAACGTTTTCCT at -82 (score 5.7). Genes: purE (VSAK1_24370): Phosphoribosylaminoimidazole carboxylase catalytic subunit (EC 4.1.1.21); purK (VSAK1_24375): Phosphoribosylaminoimidazole carboxylase ATPase subunit (EC 4.1.1.21).
- purB. Site: GCGCAAACGTTTGCGC at -89 (score 5.6). Genes: purB (VSAK1_00155): Adenylosuccinate lyase (EC 4.3.2.2).
- purM-purN. Site: ACGCAAACGTTTTCCT at -82 (score 5.7). Genes: purM (VSAK1_07354): Phosphoribosylformylglycinamidine cyclo-ligase (EC 6.3.3.1); purN (VSAK1_07349): Phosphoribosylglycinamide formyltransferase (EC 2.1.2.2).
- purL. Site: ACGAAAACGTTTGCGT at -158 (score 6.1). Genes: purL (VSAK1_11820): Phosphoribosylformylglycinamidine synthase, synthetase subunit (EC 6.3.5.3) / Phosphoribosylformylglycinamidine synthase, glutamine amidotransferase subunit (EC 6.3.5.3).
- purT. Site: GCGCAAACGTTTGCTT at -77 (score 5.9). Genes: purT (VSAK1_25795): Phosphoribosylglycinamide formyltransferase 2 (EC 2.1.2.-).
- upp. Site: AGGAAAACGTTTGCGT at -179 (score 5.9). Genes: upp (VSAK1_07359): Uracil phosphoribosyltransferase (EC 2.4.2.9).
- gsk. Site: GCGTAAACGTTTGCTA at -93 (score 5.2). Genes: gsk (VSAK1_00170): Inosine-guanosine kinase (EC 2.7.1.73).
- cvpA-purF. Site: AAGAAAACGTTTGCGT at -63 (score 6). Genes: cvpA (VSAK1_10118): Colicin V production protein; purF (VSAK1_10113): Amidophosphoribosyltransferase (EC 2.4.2.14).
- glyA. Site: ACGAAAACGTTTGCTT at -73 (score 6.1). Genes: glyA (VSAK1_10503): Serine hydroxymethyltransferase (EC 2.1.2.1).
- pyrD. Site: GCCTAATCGTTTGCGT at -107 (score 4.7). Genes: pyrD (VSAK1_05275): Dihydroorotate dehydrogenase (EC 1.3.3.1).

Regulon: PurR regulon
Biological process: Purine metabolism
Effector: Hypoxanthine; Guanine
Regulator family: LacI
Regulator locus tag: VSAK1_04067
Regulog: PurR - Vibrionales
